Left side:
- L-isoleucyl-tRNA(Ile): GENERIC:9695; reactive part 3'-(L-isoleucyl)adenylyl group (CHEBI:78528)
- acetyl-CoA [acetyl-CoA(4−)]: CHEBI:57288; formula C23H34N7O17P3S, charge -4; SMILES CC(=O)SCCNC(=O)CCNC(=O)[C@H](O)C(C)(C)COP(=O)([O-])OP(=O)([O-])OC[C@H]1O[C@@H](n2cnc3c(N)ncnc32)[C@H](O)[C@@H]1OP(=O)([O-])[O-]
Right side:
- N-acetyl-L-isoleucyl-tRNA(Ile): GENERIC:19780; reactive part 3'-N-acetyl-L-isoleucyladenylyl residue (CHEBI:232037)
- CoA [coenzyme A(4−)]: CHEBI:57287; formula C21H32N7O16P3S, charge -4; SMILES CC(C)(COP(=O)([O-])OP(=O)([O-])OC[C@H]1O[C@@H](n2cnc3c(N)ncnc32)[C@H](O)[C@@H]1OP(=O)([O-])[O-])[C@@H](O)C(=O)NCCC(=O)NCCS
- H(+) [hydron]: CHEBI:15378; formula H, charge 1; SMILES [H+]
Reaction SMILES (left to right): *P(=O)([O-])OC[C@H]1O[C@@H](N2C=NC3=C(N)N=CN=C32)[C@H](O)[C@@H]1OC(=O)[C@@H]([NH3+])[C@@H](C)CC.CC(=O)SCCNC(=O)CCNC(=O)[C@H](O)C(C)(C)COP(=O)([O-])OP(=O)([O-])OC[C@H]1O[C@@H](N2C=NC3=C2N=CN=C3N)[C@H](O)[C@@H]1OP(=O)([O-])[O-]>>*P(=O)([O-])OC[C@H]1O[C@@H](N2C=NC3=C(N)N=CN=C32)[C@H](O)[C@@H]1OC(=O)[C@@H](NC(C)=O)[C@@H](C)CC.CC(C)(COP(=O)([O-])OP(=O)([O-])OC[C@H]1O[C@@H](N2C=NC3=C2N=CN=C3N)[C@H](O)[C@@H]1OP(=O)([O-])[O-])[C@@H](O)C(=O)NCCC(=O)NCCS.[H+]
Status: approved, chemically balanced.

Enzymes curated in Swiss-Prot (1 proteins, 1 organisms):
- Salmonella enteritidis: tacT2, tRNA-acetylating toxin 2 (P0DXX5; experimental; PMID:29777131)

Literature: PMID:29931259, PMID:29777131, PMID:32501503

These participants make up RHEA:81983: L-isoleucyl-tRNA(Ile) + acetyl-CoA = N-acetyl-L-isoleucyl-tRNA(Ile) + CoA + H(+)
Specific form of: L-alpha-aminoacyl-tRNA + acetyl-CoA = N-acetyl-L-alpha-aminoacyl-tRNA + CoA + H(+) (RHEA:82059)
